thanafactin A biosynthetic gene cluster from Pseudomonas fluorescens (MIBiG BGC0002719)

Organism: Pseudomonas fluorescens (NCBI taxon 294)
Biosynthetic class: NRPS, Type I
Locus: JAAOIQ010000001.1, positions 2475547-2508857
Annotation: completeness unknown, quality questionable.

Compounds
thanafactin A

Genes, in cluster order
G7W60_10795 (NHN68321.1; 348 aa, - strand): methyltransferase domain-containing protein. predicted role: biosynthetic, additional; domain order oMT
G7W60_10800 (NHN68322.1; 53 aa, - strand): DUF2986 domain-containing protein
G7W60_10805 (NHN68323.1; 260 aa, + strand): SDR family oxidoreductase. predicted role: biosynthetic, additional; domain order PKS_KR
G7W60_10810 (NHN68324.1; 3182 aa, + strand): amino acid adenylation domain-containing protein. predicted role: biosynthetic; domain order Condensation_Starter - AMP-binding - PCP - Condensation_Dual - AMP-binding - PCP - Condensation_Dual - AMP-binding - PCP
G7W60_10815 (NHN68325.1; 5938 aa, + strand): amino acid adenylation domain-containing protein. predicted role: biosynthetic; domain order Condensation_Dual - AMP-binding - PCP - Condensation_LCL - AMP-binding - PCP - Condensation_Dual - AMP-binding - PCP - Condensation_LCL - AMP-binding - PCP - Condensation_LCL - AMP-binding - PCP - Thioesterase - Thioesterase
G7W60_10820 (NHN68326.1; 440 aa, + strand): MFS transporter. predicted role: transport
G7W60_10825 (NHN68327.1; 65 aa, - strand): hypothetical protein
G7W60_10830 (NHN68328.1; 113 aa, - strand): carboxymuconolactone decarboxylase family protein
G7W60_10835 (NHN68329.1; 301 aa, + strand): AraC family transcriptional regulator. predicted role: regulatory

Assembly line
Modules named Unk have no recorded position, so they may be out of order or listed twice.
Module Unk01 on G7W60_10810 (NRPS type1): adenylation selecting valine [Structure-based inference; Sequence-based prediction]
Module Unk02 on G7W60_10810 (NRPS type1): adenylation selecting alanine [Structure-based inference; Sequence-based prediction]
Module Unk03 on G7W60_10810 (NRPS type1): adenylation selecting glutamine [Structure-based inference; Sequence-based prediction]
Module Unk04 on G7W60_10815 (NRPS type1): adenylation selecting alanine [Structure-based inference; Sequence-based prediction]
Module Unk05 on G7W60_10815 (NRPS type1): adenylation selecting valine [Structure-based inference; Sequence-based prediction]
Module Unk06 on G7W60_10815 (NRPS type1): adenylation selecting alanine [Structure-based inference; Sequence-based prediction]
Module Unk07 on G7W60_10815 (NRPS type1): adenylation selecting proline [Structure-based inference; Sequence-based prediction]
Module Unk08 on G7W60_10815 (NRPS type1): adenylation selecting threonine [Structure-based inference; Sequence-based prediction]

References: PMID 33382250, doi:10.1021/acs.jnatprod.0c01174